Apoc1: innate immunity interactions
Curated in InnateDB. Organism: Mus musculus.

- Complex of 3 interactors (physical association; Apoc1 dna). chromatin immunoprecipitation assay, hepatoma cell line, PMID 14521963